sciadonate biosynthesis (MetaCyc pathway; reactions matched in BKMS-react)

1. (11Z,14Z)-icosadienoyl-CoA + dioxygen + ferrocytochrome b5 + H+ = sciadonoyl-CoA + H2O + ferricytochrome b5
   enzyme: acyl-CoA 5-desaturase (EC 1.14.19.37)
   note: natural substrates, protein
   ids: MetaCyc RXN-11677
2. (11Z,14Z)-icosadienoyl-CoA + NADP+ = (2E,11Z,14Z)-icosatrienoyl-CoA + NADPH + H+
   enzyme: very-long-chain enoyl-CoA reductase (EC 1.3.1.93) [Homo sapiens TECR; Mus musculus Tecr; Saccharomyces cerevisiae S288C TSC13; Arabidopsis thaliana ECR]
   note: natural substrates
   ids: MetaCyc RXN-16097
3. malonyl-CoA + linoleoyl-CoA + H+ = (11Z,14Z)-3-oxoicosadienoyl-CoA + CO2 + coenzyme A
   enzyme: very-long-chain 3-oxoacyl-CoA synthase (EC 2.3.1.199) [Homo sapiens ELOVL1, ELOVL2, ELOVL3, ELOVL4, ELOVL5, ELOVL6, ELOVL7; Mus musculus Elovl1, Elovl2, Elovl3, Elovl4, Elovl5, Elovl6, Elovl7; Saccharomyces cerevisiae S288C ELO1, ELO2, ELO3; Arabidopsis thaliana FDH, KCS11, KCS12, HIC, KCS14, KCS15, KCS16, KCS17, FAE1, KCS19, KCS1, KCS20]
   note: natural substrates
   ids: MetaCyc RXN-16094
4. (3R,11Z,14Z)-3-hydroxyicosadienoyl-CoA + NADP+ = (11Z,14Z)-3-oxoicosadienoyl-CoA + NADPH + H+
   enzyme: very-long-chain 3-oxoacyl-CoA reductase (EC 1.1.1.330) [Homo sapiens HSD17B12; Mus musculus Hsd17b12; Saccharomyces cerevisiae S288C IFA38; Arabidopsis thaliana KCR1]
   note: natural substrates
   ids: MetaCyc RXN-16095
5. (3R,11Z,14Z)-3-hydroxyicosadienoyl-CoA = (2E,11Z,14Z)-icosatrienoyl-CoA + H2O
   enzyme: very-long-chain (3R)-3-hydroxyacyl-CoA dehydratase (EC 4.2.1.134) [Homo sapiens HACD1, HACD2, HACD3, HACD4; Mus musculus Hacd1, Hacd2, Hacd3, Hacd4; Saccharomyces cerevisiae S288C PHS1; Arabidopsis thaliana PAS2]
   note: natural substrates
   ids: MetaCyc RXN-16096
Gene names in square brackets are Swiss-Prot proteins with that EC number.